Organism: Homo sapiens
Source: CORUM
Cell line: HEK-293 cells
Purification: coimmunoprecipitation
Reference: PMID 28829046

Subunits (2):
- CTNNB1 (catenin beta 1): Catenin beta-1
- GID8 (GID complex subunit 8 homolog): Glucose-induced degradation protein 8 homolog

Complex: CTNNB1-GID8 complex
GID8 (TWA1) is a regulator of the Wnt pathway promoting colorectal tumorigenesis by facilitating beta-catenin nuclear retention.
Functions: nucleus; canonical Wnt signaling pathway
Disease: GID8 (TWA1) is significantly upregulated in human CRC tissues and correlates with a poor prognosis for CRC patients.
